Text mining of the figure suggests these Homo sapiens genes: LYPD6, NOD2, APC, CTNNB1, XIAP, IL16, LEF1

Caption: Nucleotide-binding oligomerization domain 2 (NOD2) and the activation of the Wnt pathway in response to Mycobacterium tuberculosis infection. Muramyl dipeptide, derived from the Mycobacterial cell wall at early phases of the macrophages’ infection, triggers NOD2 translocation to the membrane where it interacts with the Ly6/PLAUR domain-containing protein 6, which has been previously shown to be recruited to the Wnt receptor complex and promote Wnt signaling resulting in β-catenin nuclear translocation and the expression of the X chromosome-linked inhibitor of apoptosis, that in turn activates the NLRP3 inflammasome resulting in IL-1β maturation.
Paper: Activation of the Wnt Pathway by Mycobacterium tuberculosis: A Wnt–Wnt Situation. Tomás Villaseñor, et al. Front Immunol. 2017;8:50. PMC5285348, F7
Pathway figure: Nucleotide-binding oligomerization domain 2 (NOD2) and the activation of the Wnt pathway in response to Mycobacterium tuberculosis infection
